A KEGG ortholog group

Functional classification:
- KEGG Orthology (KO) > Brite Hierarchies > Protein families: genetic information processing > Translation factors
- KEGG Orthology (KO) > Brite Hierarchies > Protein families: genetic information processing > Mitochondrial biogenesis
- Translation factors > Eukaryotic type > Initiation factors > MTIFs
- Translation factors > Prokaryotic type > Initiation factors
- Mitochondrial biogenesis > Mitochondrial DNA transcription, translation, and replication factors > Mitochondrial transcription and translation factors > Mitochondrial translation factors

Name of this ortholog: translation initiation factor IF-2
KEGG ortholog K02519
Symbol: infB, MTIF2

Genes in model organisms:
- Homo sapiens (human): MTIF2
- Mus musculus (house mouse): Mtif2
- Drosophila melanogaster (fruit fly): mIF2
- Caenorhabditis elegans (nematode): F46B6.6
- Saccharomyces cerevisiae (budding yeast): IFM1
- Arabidopsis thaliana (thale cress): FUG1, AT4G11160
- Escherichia coli K-12 MG1655: infB
- Bacillus subtilis subsp. subtilis 168: infB
- Rattus norvegicus (rat): Mtif2
- Danio rerio (zebrafish): mtif2
- Schizosaccharomyces pombe (fission yeast): mti2
- Oryza sativa japonica (Japanese rice): 4339689, 4347576
- Mycobacterium tuberculosis H37Rv: infB
- Pseudomonas aeruginosa PAO1: infB
- Synechocystis sp. PCC 6803: infB

Cross-references:
- COG: COG0532
- GO: 0003743

References:
- Sacerdot C et al. Both forms of translational initiation factor IF2 (alpha and beta) are required for maximal growth of Escherichia coli. Evidence for two translational initiation codons for IF2 beta. J Mol Biol 225:67-80 (1992) PMID:1374802
- Simonetti A et al. A structural view of translation initiation in bacteria. Cell Mol Life Sci 66:423-36 (2009) doi:10.1007/s00018-008-8416-4
- Spremulli LL et al. Initiation and elongation factors in mammalian mitochondrial protein biosynthesis. Prog Nucleic Acid Res Mol Biol 77:211-61 (2004) doi:10.1016/S0079-6603(04)77006-3
